Kinetic measurements of one enzymatic reaction
Thermotoga maritima: Acting on amino acids and derivatives (EC 5.1.1), TM_0006 (Q9WXM1). Source: Discovery of a dipeptide epimerase enzymatic function guided by homology modeling and virtual screening (PMID 19000819).
  forward direction; rate law Michaelis-Menten; recombinant; pH 7.5, 28 °C; kcat/Km(L-Histidyl-L-phenylalanine) 659 ± 8.3 M^-1 s^-1, Km(L-Histidyl-L-phenylalanine) 0.0032 ± 0.00027 M, kcat 0.19 ± 0.021 s^-1

Reaction: L-Histidyl-L-phenylalanine <-> L-Histidyl-D-phenylalanine (SABIO-RK)
MetaNetX Reaction: MNXR131005